desmethyl-dehydro-dechlorogriseofulvin (cpd34756) in ModelSEED biochemistry

formula C16H14O6, charge 0, mass 302.283; SMILES COC1=CC(=O)C=C(C)[C@]12Oc1cc(OC)cc(O)c1C2=O; InChIKey FDUZTVVNKDZMKG-INIZCTEOSA-N

MetaCyc CPD-17799

Formed in:
- NADPH + O2 + H+ + Griseophenone C => 2 H2O + NADP + desmethyl-dehydro-dechlorogriseofulvin (rxn43008)
- O2 + Griseophenone C + Reduced flavin <=> 2 H2O + H+ + Flavin + desmethyl-dehydro-dechlorogriseofulvin (rxn60282)
Consumed in:
- S-Adenosyl-L-methionine + desmethyl-dehydro-dechlorogriseofulvin <=> S-Adenosyl-homocysteine + H+ + dechloro-dehydrogriseofulvin (rxn41187)